EC 2.8.1.4: tRNA uracil 4-sulfurtransferase (BRENDA)
KEGG pathways: Thiamine metabolism

Protein in Rattus norvegicus: buffalo [Wong 1974]; buffalo; Morris hepatoma 9618A2, 7777, 5123TC, 7800, 5123B, 7787 [Wong 1975]; studied in [Harris 1977]; Wistar albino [Harris 1978]
Natural substrates and products in Rattus norvegicus: L-cysteine + 'activated' tRNA <=> L-serine + tRNA containing a thionucleotide [Wong 1974, Wong 1975, Harris 1978]
Substrates and products in Rattus norvegicus: 3-mercaptopyruvate + activated tRNA -> ? + S-tRNA (in vitro) [Wong 1974]; L-cysteine + E. coli 'activated' tRNA <=> L-serine + tRNA containing a thionucleotide [Wong 1974]; L-cysteine + rabbit liver 'activated' tRNA <=> L-serine + tRNA containing a thionucleotide [Wong 1974]; L-cysteine + Rattus norvegicus liver 'activated' tRNA <=> L-serine + tRNA containing a thionucleotide [Wong 1974]; L-cysteine + Saccharomyces cerevisiae 'activated' tRNA <=> L-serine + tRNA containing a thionucleotide [Wong 1974]; rRNA, mRNAand synthetic ribohomopolymers are no acceptor substrates, little or no reaction with E. coli B rRNA, phage MS2 RNA, polyU, polyC, polyA, and polyG [Wong 1974]; L-cysteine + 'activated' tRNA <=> L-serine + tRNA containing a thionucleotide [Harris 1977]; associated in a complex with tRNA mehtyltransferase and aminoacyl-tRNA synthetase [Harris 1977]; 3-mercaptopyruvate + activated tRNA -> ? + S-tRNA (reaction product is sensitive to deacylation) [Harris 1978]; L-cysteine + Bos taurus 'activated' tRNA <=> L-serine + tRNA containing a thionucleotide (calf liver tRNA better substrate than rat liver tRNA) [Harris 1978]; L-cysteine + E. coli 'activated' tRNA <=> L-serine + tRNA containing a thionucleotide (sulfur deficient tRNA) [Harris 1978]; L-cysteine + Rattus norvegicus brain 'activated' tRNA <=> L-serine + tRNA containing a thionucleotide (better substrate than liver tRNA) [Harris 1978]; L-cysteine + Rattus norvegicus liver 'activated' tRNA <=> L-serine + tRNA containing a thionucleotide (poorest substrate) [Harris 1978]; only tRNAs are effective sulfur acceptors, little or no reaction with rat liver rRNA, salmon sperm DNA, polyuridylic acid and polyadenylic acid [Harris 1978]
Cofactors in Rattus norvegicus: ATP [Wong 1974, Wong 1975, Harris 1978]; sulfur transfer obtained with ADP is apparently due to the formation of ATP by the reaction 2 ADP = ATP + AMP, AMP is totally inactive as activating nucleotide [Wong 1974]
Metals and ions in Rattus norvegicus: Mg2+ [Wong 1974, Wong 1975, Harris 1978]
Activators (+) in Rattus norvegicus: 2-mercaptoethanol (requires a thiol for optimal sulfur transfer) [Wong 1974]
Inhibitors (-) in Rattus norvegicus: 2-mercaptoethanol [Wong 1974]; dialyzable heat-stable inhibitor with a MW lower 5000 present in Morris hepatoma tumors [Wong 1975]; cysteine (inhibits reaction with 3-mercaptopyruvate) [Harris 1978]
Specific activity in Rattus norvegicus: 0.0000658 µmol/min/mg [Wong 1974]; 0.00000372 µmol/min/mg [Harris 1977]
Localisation in Rattus norvegicus: cytoplasm [Wong 1974]; cytosol [Wong 1975]
Source tissue in Rattus norvegicus: brain (cerebral hemisphere) [Wong 1974]; liver [Wong 1975, Harris 1977, Harris 1978]; Morris hepatoma cell (Morris hepatoma tumors 9618A2, 7777, 5123TC, 7800, 5123B, 7787) [Wong 1975]; adrenal gland [Harris 1978]; brain (cerebral cortex, lowest activity) [Harris 1978]; heart [Harris 1978]; kidney [Harris 1978]; lung [Harris 1978]; muscle (highest activity) [Harris 1978]; testis [Harris 1978]
pH optimum in Rattus norvegicus: 7.5 [Wong 1974]; 7.5-8 [Harris 1978]
pH range in Rattus norvegicus: 7-8.5 [Wong 1974]; 7-9 (about 75% of activity maximum at pH 7.0, about 55% of activity maximum at pH 9.0) [Harris 1978]
Temperature range in Rattus norvegicus: 10-37 °C (at 10°C rate of sulfur transfer being 1/3 that at 37°C) [Harris 1978]
pH stability in Rattus norvegicus: 5 (inactivated) [Harris 1978]
Storage in Rattus norvegicus: -75°C, ammonium sulfate fractionated preparation retains its activity for several months [Wong 1974]; 4°C, instable, cannot be dialyzed without loss of activity [Wong 1975]; -20°C, freezing causes a 50% loss of sulfurtransferase activity [Harris 1977]; 0-4°C, 50% glycerol, storage of the complex for 1 week results in a loss of 30-60% of the 3 different activities [Harris 1977]; 0°C, only slight loss of enzymatic activity on overnight storage [Harris 1977]; -60°C, instable on storage, overnight storage results in 50% lost of activity [Harris 1978]
Purification in Rattus norvegicus: partially [Wong 1974]

Protein in Escherichia coli: B [Abrell 1971]; HfrC [Harris 1971]; mnmA (P25745) [Numata 2006]
Reaction and mechanism in Escherichia coli: ATP + [ThiI sulfur-carrier protein]-S-sulfanyl-L-cysteine + uracil in tRNA + 2 reduced ferredoxin [iron-sulfur] cluster = AMP + diphosphate + 4-thiouracil in tRNA + [ThiI sulfur-carrier protein]-L-cysteine + 2 oxidized ferredoxin [iron-sulfur] cluster on enzyme activation, an alpha-helix overhanging the active site is restructured into an idiosyncratic beta-hairpin-containing loop, which packs the flipped-out U34 deeply into the catalytic pocket and triggers the activation of the catalytic cysteine residues. The adenylated RNA intermediate is trapped. The active closed-conformation of the complex ensures accurate sulfur incorporation into the activated uridine carbon by forming a catalytic chamber to prevent solvent from accessing the catalytic site [Numata 2006]
Natural substrates and products in Escherichia coli: L-cysteine + 'activated' tRNA <=> L-serine + tRNA containing a thionucleotide (enzyme is part of the sulfur-transferase system which forms 4-thiouridylate in tRNA) [Abrell 1971]; L-cysteine + 'activated' tRNA <=> L-serine + tRNA containing a thionucleotide (sulfur deficient tRNA is the natural substrate) [Harris 1971]
Substrates and products in Escherichia coli: L-cysteine + 'activated' tRNA <=> L-serine + tRNA containing a thionucleotide [Abrell 1971, Harris 1971]; L-cysteine + E. coli 'activated' tRNA <=> L-serine + tRNA containing a thionucleotide (Escherichia coli B tRNA and irradiated Escherichia coli tRNA, S-poor Escherichia coli tRNA also acts as RNA acceptors) [Abrell 1971]; L-cysteine + poly A-2poly U -> L-serine + S-tRNA [Abrell 1971]; L-cysteine + poly A-poly U -> L-serine + S-tRNA [Abrell 1971]; L-cysteine + poly G,U -> L-serine + S-tRNA (G:U = 2) [Abrell 1971]; L-cysteine + Saccharomyces cerevisiae 'activated' tRNA <=> L-serine + tRNA containing a thionucleotide (same activity with baker's yeast tRNA as RNA acceptor) [Abrell 1971]; L-cysteine + E. coli 'activated' tRNA -> L-serine + tRNA containing a thionucleotide (sulfur deficient tRNA is the natural substrate) [Harris 1971]; L-cysteine + tRNA -> ? [Harris 1971]; 2-thiocytidine is the major thionucleotide formed in vitro, 4-thiouridine is the major product in vivo [Harris 1971]
Cofactors in Escherichia coli: ATP [Abrell 1971, Harris 1971]; beta-mercaptopyruvate is inactive either as a cofactor or as a sulfur donor [Abrell 1971]
Metals and ions in Escherichia coli: Mg2+ [Abrell 1971, Harris 1971]
Inhibitors (-) in Escherichia coli: Cd2+ (inhibits the synthesis of s4U) [Abrell 1971]; Co2+ (inhibits the synthesis of s4U) [Abrell 1971]; Fe2+ (inhibits the synthesis of s4U) [Abrell 1971]; Ni2+ (inhibits the synthesis of s4U) [Abrell 1971]; Zn2+ (inhibits the synthesis of s4U) [Abrell 1971]
KM in Escherichia coli: 0.0012-0.0016 mM for L-cysteine (pH 7.8, 37°C) [Abrell 1971]; 0.0027 mM for tRNA (pH 7.5, 37°C, sulfur deficient tRNA) [Harris 1971]; 0.26 mM for L-cysteine (pH 7.5, 37°C) [Harris 1971]
pH optimum in Escherichia coli: 8-8.4 [Abrell 1971]
Storage in Escherichia coli: -20°C, partly purified pooled protein fractions can be stored indefinitely for periods up to several months [Abrell 1971]; 4°C, addition of toluene, can be stored indefinitely for periods up to several months [Abrell 1971]
Crystal structure in Escherichia coli: in complex with tRNAGlu [Numata 2006]
Purification in Escherichia coli: sulfurtransferase system with 2 enzymes [Abrell 1971]

Protein in Bacillus subtilis: W168 [Wong 1970]
Natural substrates and products in Bacillus subtilis: L-cysteine + 'activated' tRNA <=> L-serine + tRNA containing a thionucleotide [Wong 1970]
Substrates and products in Bacillus subtilis: 3-mercaptopyruvate + activated tRNA -> ? + S-tRNA [Wong 1970]; L-cysteine + Bacillus subtilis 'activated' tRNA <=> L-serine + tRNA containing a thionucleotide [Wong 1970]; L-cysteine + denatured DNA -> L-serine + ? (DNA prepared from various sources appears to function as a good sulfur acceptor) [Wong 1970]; L-cysteine + E. coli 'activated' tRNA <=> L-serine + tRNA containing a thionucleotide [Wong 1970]; L-cysteine + Rattus norvegicus liver 'activated' tRNA <=> L-serine + tRNA containing a thionucleotide [Wong 1970]; L-cysteine + Saccharomyces cerevisiae 'activated' tRNA <=> L-serine + tRNA containing a thionucleotide [Wong 1970]; only transfer RNA as sulfur acceptor, other cellular species of RNA and synthetic ribohomopolymers do not accept sulfur in this system, no reaction with E. coli rRNA, phage MS2 RNA, polyC, polyA, or polyU [Wong 1970]
Cofactors in Bacillus subtilis: ATP (absolute requirement, other nucleotides are inactive) [Wong 1970]
Metals and ions in Bacillus subtilis: Mg2+ [Wong 1970]
Inhibitors (-) in Bacillus subtilis: 3-Mercaptopyruvate (competitive inhibitor, supresses the transfer of sulfur to tRNA) [Wong 1970]
Ki in Bacillus subtilis: 0.005 mM for 3-Mercaptopyruvate (pH 7.8, 37°C) [Wong 1970]
KM in Bacillus subtilis: 0.0069 mM for 3-Mercaptopyruvate (pH 7.8, 37°C) [Wong 1970]; 1 mM for L-cysteine (pH 7.8, 37°C) [Wong 1970]
Specific activity in Bacillus subtilis: 0.00815 µmol/min/mg [Wong 1970]
Purification in Bacillus subtilis: partially [Wong 1970]

Protein in Methanococcus maripaludis: thiI (Q6LXJ6) [Liu 2012]
Natural substrates and products in Methanococcus maripaludis: sulfide + tRNA-uridine -> tRNA-4-thiouridine (the enzyme is invoved in biosynthesis of 4-thiouridine in tRNA. 4-Thiouridine, is a modified nucleotide of tRNA that is conserved from bacteria to archaea, where it functions as a sensor for near-UV irradiation) [Liu 2012]
Substrates and products in Methanococcus maripaludis: sulfide + [tRNACys]-uridine -> [tRNACys]-4-thiouridine (proposed mechanism: first, a sulfur donor (equivalent of S2-) attacks the Cys265Cys268 disulfide linkage to generate a persulfide on either Cys265 or Cys268, leaving the other Cys as a free thiol. Then, a thiolate derived from deprotonation of the free thiol attacks the bridging sulfur of the persulfide to liberate the terminal sulfur. After donation of the sulfur (in the -2 oxidation state) to form 4-thiouridine, the disulfide (with both sulfurs in the -1 oxidation state) is consequently regenerated. No exogenous electron donor or acceptor is required for the catalytic cycle) [Liu 2012]
Cofactors in Methanococcus maripaludis: the enzyme requires two conserved Cys residues (Cys265 and Cys268), which are arranged in a CXXC motif in the PP-loop domain, for both in vitro and in vivo activities to generate 4-thiouridine in tRNAs [Liu 2012]
Metals and ions in Methanococcus maripaludis: no spectroscopic features indicative of Fe-S clusters are present [Liu 2012]
KM in Methanococcus maripaludis: 1 mM for Sulfide (pH 7.3, 37°C) [Liu 2012]
Function in Methanococcus maripaludis: malfunction (deletion mutant shows no groth defects compared to wild-type, indicating that MMP1354 is not an essential enzyme) [Liu 2012]; malfunction (deletion of ThiI abolishes the biosynthesis of 4-thiouridine but not of thiamine) [Liu 2012]; malfunction (MMP1354 complements an Escherichia coli Thi mutant) [Liu 2012]
Variants in Methanococcus maripaludis: C265A (cells expressing the C265A variant show 88% decrease in their 4-thiouridine level. The mutant enzyme contains no detectable amount of persulfide) [Liu 2012]; C268A (cells expressing the C265A variant contain no 4-thiouridine. The mutant enzyme contains no detectable amount of persulfide) [Liu 2012]; C348A (cells expressing the C348A variant show 33% decreases in their 4-thiouridine levels. The mutant enzyme contains no detectable amount of persulfide) [Liu 2012]; C78A (cells expressing the C78A variant show 8% decrease in their 4-thiouridine levels. The C78A variant has similar amounts of persulfide as the wild-type protein) [Liu 2012]
pH optimum in Methanococcus maripaludis: 7.3 (assay at) [Liu 2012]
Temperature optimum in Methanococcus maripaludis: 37 °C (assay at) [Liu 2012]
Names used in Methanococcus maripaludis: MMP1354 (locus name) [Liu 2012]; ThiI [Liu 2012]

Protein in Schizosaccharomyces pombe: ncs6 (O94282) (Ctu1) [Dewez 2008]
Natural substrates and products in Schizosaccharomyces pombe: Ctu1 (cytosolic tRNA thiouridilase) associates with the conserved Ctu2 protein and this complex is the wobble uridine-34 thiolase of cytosolic tRNAs in eukaryotes, 2-thiouridylation of tRNAs [Dewez 2008]; tRNA (LYS), but not the tRNA (MET), which has a C at position 34, is thiolated in vivo [Dewez 2008]
Variants in Schizosaccharomyces pombe: Ctu1 (cytosolic tRNA thiouridilase) associates with the conserved Ctu2 protein and this complex is the wobble uridine-34 thiolase of cytosolic tRNAs in eukaryotes, the complex is essential to maintaining genome stability [Dewez 2008]; single or double deletion mutants of the fission yeast ctu1 and ctu2 genes results in a thermosensitive lethal phenotype reminiscent of the inactivation of their worm counterparts [Dewez 2008]
Names used in Schizosaccharomyces pombe: Ctu1 [Dewez 2008]; thiouridylase [Dewez 2008]; tRNA thiolase [Dewez 2008]; wobble uridine-34 thiolase [Dewez 2008]

Protein in Pseudomonas aeruginosa: studied in [Thimmappaya 1975]
Natural substrates and products in Pseudomonas aeruginosa: L-cysteine + 'activated' tRNA <=> L-serine + tRNA containing a thionucleotide [Thimmappaya 1975]
Substrates and products in Pseudomonas aeruginosa: catalyzes the transfer of sulfur to various tRNSs from microbial sources, tRNA of higher organisms, rRNA, native and denatured DNA does not accept sulfur [Thimmappaya 1975]
Cofactors in Pseudomonas aeruginosa: ATP [Thimmappaya 1975]; pyridoxal 5'-phosphate [Thimmappaya 1975]
Metals and ions in Pseudomonas aeruginosa: Mg2+ (MgCl2 essential for maximal activity) [Thimmappaya 1975]
pH optimum in Pseudomonas aeruginosa: 8 [Thimmappaya 1975]
Purification in Pseudomonas aeruginosa: partially [Thimmappaya 1975]

Protein in Caenorhabditis elegans: tut-1 (O76365) (Ctu1; gene F29C4.6) [Dewez 2008]
Natural substrates and products in Caenorhabditis elegans: Ctu1 (cytosolic tRNA thiouridilase) associates with the conserved Ctu2 protein and this complex is the wobble uridine-34 thiolase of cytosolic tRNAs in eukaryotes, 2-thiouridylation of tRNAs [Dewez 2008]; tRNA (LYS), but not the tRNA (MET), which has a C at position 34, is thiolated in vivo [Dewez 2008]
Variants in Caenorhabditis elegans: Ctu1 (cytosolic tRNA thiouridylase) associates with the conserved Ctu2 protein and this complex is the wobble uridine-34 thiolase of cytosolic tRNAs in eukaryotes, the complex is essential to maintaining genome stability [Dewez 2008]
Names used in Caenorhabditis elegans: Ctu1 [Dewez 2008]; thiouridylase [Dewez 2008]; tRNA thiolase [Dewez 2008]; wobble uridine-34 thiolase [Dewez 2008]

Protein in Bacillus subtilis W168: W168 [Wong 1970]
Natural substrates and products in Bacillus subtilis W168: L-cysteine + 'activated' tRNA <=> L-serine + tRNA containing a thionucleotide [Wong 1970]
Substrates and products in Bacillus subtilis W168: L-cysteine + Bacillus subtilis 'activated' tRNA <=> L-serine + tRNA containing a thionucleotide [Wong 1970]; L-cysteine + E. coli 'activated' tRNA <=> L-serine + tRNA containing a thionucleotide [Wong 1970]; L-cysteine + Saccharomyces cerevisiae 'activated' tRNA <=> L-serine + tRNA containing a thionucleotide [Wong 1970]; only transfer RNA as sulfur acceptor, other cellular species of RNA and synthetic ribohomopolymers do not accept sulfur in this system, no reaction with E. coli rRNA, phage MS2 RNA, polyC, polyA, or polyU [Wong 1970]

Protein in Escherichia coli B / ATCC 11303: B [Abrell 1971]
Natural substrates and products in Escherichia coli B / ATCC 11303: L-cysteine + 'activated' tRNA <=> L-serine + tRNA containing a thionucleotide (enzyme is part of the sulfur-transferase system which forms 4-thiouridylate in tRNA) [Abrell 1971]
Substrates and products in Escherichia coli B / ATCC 11303: L-cysteine + 'activated' tRNA <=> L-serine + tRNA containing a thionucleotide [Abrell 1971]; L-cysteine + E. coli 'activated' tRNA <=> L-serine + tRNA containing a thionucleotide (Escherichia coli B tRNA and irradiated Escherichia coli tRNA, S-poor Escherichia coli tRNA also acts as RNA acceptors) [Abrell 1971]; L-cysteine + poly A-2poly U -> L-serine + S-tRNA [Abrell 1971]; L-cysteine + poly A-poly U -> L-serine + S-tRNA [Abrell 1971]

Protein in Escherichia coli HfrC: HfrC [Harris 1971]
Natural substrates and products in Escherichia coli HfrC: L-cysteine + 'activated' tRNA <=> L-serine + tRNA containing a thionucleotide (sulfur deficient tRNA is the natural substrate) [Harris 1971]
Substrates and products in Escherichia coli HfrC: L-cysteine + 'activated' tRNA <=> L-serine + tRNA containing a thionucleotide [Harris 1971]; L-cysteine + E. coli 'activated' tRNA -> L-serine + tRNA containing a thionucleotide (sulfur deficient tRNA is the natural substrate) [Harris 1971]; L-cysteine + tRNA -> ? [Harris 1971]; 2-thiocytidine is the major thionucleotide formed in vitro, 4-thiouridine is the major product in vivo [Harris 1971]

References:
[Wong 1970] Wong, T.W.; Weiss, S.B.; Eliceiri, G.L.; Bryant, J. Ribonucleic acid sulfurtransferase from Bacillus subtilis W168. Sulfuration with beta-mercaptopyruvate and properties of the enzyme system (1970), Biochemistry, 9, 2376-2386.
[Abrell 1971] Abrell, J.W.; Kaufman, E.E.; Lipsett, M.N. The biosynthesis of 4-thiouridylate. Separation and purification of two enzymes in the transfer ribonucleic acid-sulfurtransferase system (1971), J. Biol. Chem., 246, 294-301.
[Harris 1971] Harris, C.L.; Titchener, E.B. Sulfur-deficient transfer ribonucleic acid. The natural substrate for ribonucleic acid sulfurtransferase from Escherichia coli (1971), Biochemistry, 10, 4207-4212.
[Wong 1974] Wong, T.W.; Harris, M.A.; Jankowicz, C.A. Transfer ribonucleic acid sulfurtransferase isolated from rat cerebral hemispheres (1974), Biochemistry, 13, 2805-2812.
[Thimmappaya 1975] Thimmappaya, B.; Cherayil, J.D. Studies on transfer ribonucleic acid sulfur transferase from Pseudomonas aeruginosa (1975), Indian J. Biochem. Biophys., 12, 405-407.
[Wong 1975] Wong, T.W.; Harris, M.A.; Morris, H.P. The presence of an inhibitor of RNA sulfurtransferase in Morris hepatomas (1975), Biochem. Biophys. Res. Commun., 65, 1137-1145.
[Harris 1977] Harris, C.L.; Marin, K.; Stewart, D. tRNA sulfurtransferase: a member of the aminoacyl-tRNA synthetase complex in rat liver (1977), Biochem. Biophys. Res. Commun., 79, 657-662.
[Harris 1978] Harris, C.L. Mammalian tRNA sulfurtransferase: properties of the enzyme in rat liver (1978), Nucleic Acids Res., 5, 599-613.
[Numata 2006] Numata, T.; Ikeuchi, Y.; Fukai, S.; Suzuki, T.; Nureki, O. Snapshots of tRNA sulphuration via an adenylated intermediate (2006), Nature, 442, 419-424.
[Dewez 2008] Dewez, M.; Bauer, F.; Dieu, M.; Raes, M.; Vandenhaute, J.; Hermand, D. The conserved wobble uridine tRNA thiolase Ctu1-Ctu2 is required to maintain genome integrity (2008), Proc. Natl. Acad. Sci. USA, 105, 5459-5464.
[Liu 2012] Liu, Y.; Zhu, X.; Nakamura, A.; Orlando, R.; Soell, D.; Whitman, W.B. Biosynthesis of 4-thiouridine in tRNA in the methanogenic archaeon Methanococcus maripaludis (2012), J. Biol. Chem., 287, 36683-36692.